Enzyme class EC 1.14.12.-: Oxidoreductases > Acting on paired donors, with incorporation or reduction of molecular oxygen. The oxygen incorporated need not be derived from O2 > With NADH or NADPH as one donor, and incorporation of two atoms of oxygen into one donor

Members:

- EC 1.14.12.1: anthranilate 1,2-dioxygenase (deaminating, decarboxylating). (1) anthranilate + NADPH + O2 + 3 H(+) = catechol + NH4(+) + CO2 + NADP(+). (2) anthranilate + NADH + O2 + 3 H(+) = catechol + NH4(+) + CO2 + NAD(+)
- EC 1.14.12.2: Transferred entry: 1.14.13.35 (anthranilate 3-monooxygenase (deaminating))
- EC 1.14.12.3: benzene 1,2-dioxygenase. benzene + NADH + O2 + H(+) = cis-1,2-dihydrobenzene-1,2-diol + NAD(+)
- EC 1.14.12.4: Transferred entry: 1.14.13.242 (3-hydroxy-2-methylpyridine-5-carboxylate monooxygenase)
- EC 1.14.12.5: Transferred entry: 1.14.13.241 (5-pyridoxate monooxygenase)
- EC 1.14.12.6: Transferred entry: 1.14.13.66 (2-hydroxycyclohexanone 2-monooxygenase)
- EC 1.14.12.7: phthalate 4,5-dioxygenase. phthalate + NADH + O2 + H(+) = cis-4,5-dihydroxycyclohexa-2,6-diene-1,2-dicarboxylate + NAD(+)
- EC 1.14.12.8: 4-sulfobenzoate 3,4-dioxygenase. 4-sulfobenzoate + NADH + O2 = 3,4-dihydroxybenzoate + sulfite + NAD(+)
- EC 1.14.12.9: 4-chlorophenylacetate 3,4-dioxygenase. 4-chlorophenylacetate + NADH + O2 = 3,4-dihydroxyphenylacetate + chloride + NAD(+)
- EC 1.14.12.10: benzoate 1,2-dioxygenase. benzoate + NADH + O2 + H(+) = (1R,6S)-1,6-dihydroxycyclohexa-2,4-diene-1-carboxylate + NAD(+)
- EC 1.14.12.11: toluene dioxygenase. toluene + NADH + O2 + H(+) = (1S,2R)-3-methylcyclohexa-3,5-diene-1,2-diol + NAD(+)
- EC 1.14.12.12: naphthalene 1,2-dioxygenase. naphthalene + NADH + O2 + H(+) = (1R,2S)-1,2-dihydronaphthalene-1,2-diol + NAD(+)
- EC 1.14.12.13: 2-halobenzoate 1,2-dioxygenase. a 2-halobenzoate + NADH + O2 + H(+) = a halide anion + catechol + CO2 + NAD(+)
- EC 1.14.12.14: 2-aminobenzenesulfonate 2,3-dioxygenase. 2-aminobenzenesulfonate + NADH + O2 + 2 H(+) = 2,3-dihydroxybenzenesulfonate + NH4(+) + NAD(+)
- EC 1.14.12.15: terephthalate 1,2-dioxygenase. terephthalate + NADH + O2 + H(+) = (3S,4R)-3,4-dihydroxycyclohexa-1,5-diene-1,4-dicarboxylate + NAD(+)
- EC 1.14.12.16: 2-hydroxyquinoline 5,6-dioxygenase. quinolin-2-ol + NADH + O2 + H(+) = 5,6-dihydroquinoline-2,5,6-triol + NAD(+)
- EC 1.14.12.17: nitric oxide dioxygenase. (1) 2 nitric oxide + NADPH + 2 O2 = 2 nitrate + NADP(+) + H(+). (2) 2 nitric oxide + NADH + 2 O2 = 2 nitrate + NAD(+) + H(+)
- EC 1.14.12.18: biphenyl 2,3-dioxygenase. biphenyl + NADH + O2 + H(+) = (2R,3S)-3-phenylcyclohexa-3,5-diene-1,2-diol + NAD(+)
- EC 1.14.12.19: 3-phenylpropanoate dioxygenase. (1) 3-phenylpropanoate + NADH + O2 + H(+) = 3-(cis-5,6-dihydroxycyclohexa-1,3-dien-1-yl)propanoate + NAD(+). (2) (E)-cinnamate + NADH + O2 + H(+) = (2E)-3-(cis-5,6-dihydroxycyclohexa-1,3-dien-1-yl)prop-2-enoate + NAD(+)
- EC 1.14.12.20: Transferred entry: 1.14.15.17 (pheophorbide a oxygenase)
- EC 1.14.12.21: Transferred entry: 1.14.13.208 (benzoyl-CoA 2,3-epoxidase)
- EC 1.14.12.22: carbazole 1,9a-dioxygenase. (1) 9H-carbazole + NADH + O2 + H(+) = 2'-aminobiphenyl-2,3-diol + NAD(+). (2) 9H-carbazole + NADPH + O2 + H(+) = 2'-aminobiphenyl-2,3-diol + NADP(+)
- EC 1.14.12.23: nitroarene dioxygenase. nitrobenzene + NADH + O2 = catechol + nitrite + NAD(+)
- EC 1.14.12.24: 2,4-dinitrotoluene dioxygenase. 2,4-dinitrotoluene + NADH + O2 = 4-methyl-5-nitrocatechol + nitrite + NAD(+)
- EC 1.14.12.25: p-cumate 2,3-dioxygenase. p-cumate + NADH + O2 + H(+) = (2R,3S)-2,3-dihydroxy-2,3-dihydro-p-cumate + NAD(+)
- EC 1.14.12.26: chlorobenzene dioxygenase. chlorobenzene + NADH + O2 + H(+) = (1R,2R)-3-chlorocyclohexa-3,5-diene-1,2-diol + NAD(+)
- EC 1.14.12.n1: Transferred entry: 1.14.13.208 (benzoyl-CoA 2,3-epoxidase)
